Ortholog: molecular chaperone IbpA
KEGG ortholog K04080
Symbol: ibpA

Functional classification:
  KEGG Orthology (KO) > Brite Hierarchies > Protein families: genetic information processing > Chaperones and folding catalysts
  Chaperones and folding catalysts > Heat shock proteins > HSP20

Genes in model organisms:
  Escherichia coli K-12 MG1655: ibpA
  Pseudomonas aeruginosa PAO1: ibpA

Cross-references:
  COG: COG0071

References:
  Kuczynska-Wisnik D et al. The Escherichia coli small heat-shock proteins IbpA and IbpB prevent the aggregation of endogenous proteins denatured in vivo during extreme heat shock. Microbiology 148:1757-65 (2002) PMID:12055295
  Kitagawa M et al. Escherichia coli small heat shock proteins, IbpA and IbpB, protect enzymes from inactivation by heat and oxidants. Eur J Biochem 269:2907-17 (2002) PMID:12071954
